Kinetic measurements of one enzymatic reaction
Plasmodium falciparum: protein acetyllysine N-acetyltransferase (EC 2.3.1.286), PF3D7_0617900 (C6KT19), Sir2A (Q8IE47). Source: Plasmodium falciparum Sir2 is an NAD+-dependent deacetylase and an acetyllysine-dependent and acetyllysine-independent NAD+ glycohydrolase (PMID 18729382).
  forward direction; rate law Michaelis-Menten; recombinant; 30 °C; concentration(NAD+) 0 to 0.0004 M, Km(NAD+) 0.00012 M, concentration(unknown compound) 3e-06 M
  forward direction; rate law Product inhibition; recombinant; 30 °C; Ki(Nicotinamide) 3.5e-05 ± 2e-06 M, concentration(unknown compound) 3e-06 M, concentration(Nicotinamide) 0 to 0.00035 M, concentration(acetylated Histone H3-peptide) 0.0005 M, concentration(NAD+) 0.00025 M
Plasmodium falciparum: protein acetyllysine N-acetyltransferase (EC 2.3.1.286), Sir2A (Q8IE47), PF3D7_0617900 (C6KT19). Source: Plasmodium falciparum Sir2 is an NAD+-dependent deacetylase and an acetyllysine-dependent and acetyllysine-independent NAD+ glycohydrolase (PMID 18729382).
  forward direction; rate law Michaelis-Menten; recombinant; 30 °C; concentration(acetylated Histone H3-peptide) 0 to 0.0005 M, concentration(NAD+) 0.0004 M, concentration(unknown compound) 3e-06 M, kcat 0.00025 ± 4e-05 s^-1, Km(acetylated Histone H3-peptide) 0.000372 ± 9.9e-05 M

Reaction: NAD+ + H2O + acetylated Histone H3-peptide <-> Nicotinamide + deacetylated Histone H3-peptide + O-Acetyl-ADP-ribose (SABIO-RK)